RAD23B (RAD23 homolog B (S. cerevisiae))
Signalling relations curated in SPIKE. Organism: Homo sapiens.

- Member of: XPC-HRAD23B (complex); TFIIH-XPC-HR23B (complex)
- Upstream: MIR373 inhibits (-) RAD23B by mrna stability [Wan 2011, PMID 21741842] [Crosby 2009, PMID 19141645]
- Interacts with: BRCA1 [PMID 16712842]; ATXN3 (IP) [PMID 16712842, 16713569]; RBM18 (IP) [PMID 16713569]; DCTN1 (IP) [PMID 16713569]; UBA3 [PMID 16712842]; PSMD4 (IP) [PMID 16713569, 16990800]; MPG (IP) [PMID 16713569]; USP5 [PMID 16712842]; ZFAND5 [PMID 16424905]; PSMD14 (IP) [PMID 16713569]; PAK5 (IP) [PMID 16713569]; PSMD2 (IP) [PMID 16713569]; PSMD6 [PMID 16424905]; GLIPR2 (IP) [PMID 16713569]; PSMD1 (IP) [PMID 16712842, 16713569]; PSMC2 [PMID 16712842]; ADRM1 [PMID 20059542]; TARDBP (IP) [PMID 16713569]; UBA52 (IP) [PMID 16713569]; UBC [PMID 20059542]; UBP1 (IP) [PMID 16713569]; MCC (IP) [PMID 16713569]; XPA (IP) [PMID 16713569]; XPC (IP) [PMID 16713569]; VIM [PMID 16712842]
- Interacts with: EFEMP2 [PMID 20059542]; TDG (IP) [PMID 16713569]; EEF1A1 [PMID 16712842]; CETN2 (IP) [PMID 11279143, 16713569]; FBXL20 (IP) [PMID 16713569]; UBQLN1 (IP) [PMID 16713569]; NGLY1 (IP) [PMID 16713569]; PRPF3 (IP) [PMID 16713569]